Organism: Pseudomonas aeruginosa PAO1
Location: Cytoplasmic
Specific function: DNA binding, sequence-specific DNA binding

Protein: probable transcriptional regulator (PA4987)